Kinetic measurements of one enzymatic reaction
Hordeum vulgare: beta-glucosidase (EC 3.2.1.21), BGQ60 (Q40025). Source: Biochemical and molecular characterization of a barley seed beta-glucosidase (PMID 7797581).
  - forward direction; tissue seed; pH 5, 35 °C; concentration(2-O-beta-D-Glucopyranosyl-beta-D-glucopyranose) 0.0005 to 0.01 M, Km(2-O-beta-D-Glucopyranosyl-beta-D-glucopyranose) 0.0063 M
Oryza sativa: beta-glucosidase (EC 3.2.1.21), BGLU7 (Q75I93). Source: Beta-glucosidase, exo-beta-glucanase and pyridoxine transglucosylase activities of rice BGlu1 (PMID 14692878).
  - forward direction; rate law Michaelis-Menten; recombinant; pH 5, 30 °C; Km(2-O-beta-D-Glucopyranosyl-beta-D-glucopyranose) 0.01389 ± 0.00092 M, kcat/Km(2-O-beta-D-Glucopyranosyl-beta-D-glucopyranose) 420 ± 20 M^-1 s^-1, kcat 5.87 ± 0.21 s^-1
Oryza sativa: beta-glucosidase (EC 3.2.1.21), BGLU6 (Q8L7J2). Source: Structural and enzymatic characterization of Os3BGlu6, a rice beta-glucosidase hydrolyzing hydrophobic glycosides and (1->3)- and (1->2)-linked disaccharides (PMID 19587102).
  - forward direction; rate law Michaelis-Menten; recombinant; pH 5, 30 °C; Km(2-O-beta-D-Glucopyranosyl-beta-D-glucopyranose) 0.0098 ± 0.0008 M, kcat/Km(2-O-beta-D-Glucopyranosyl-beta-D-glucopyranose) 960 M^-1 s^-1, concentration(2-O-beta-D-Glucopyranosyl-beta-D-glucopyranose) 0.00196 to 0.049 M, kcat 9.8 ± 0.4 s^-1
Paecilomyces lilacinus: alpha-glucosidase (EC 3.2.1.20). Source: Purification and characterization of a new type of alpha-glucosidase from Paecilomyces lilacinus that has transglucosylation activity to produce alpha-1,3- and alpha-1,2-linked oligosaccharides (PMID 12619670).
  - forward direction; tissue mycelium; rate law Michaelis-Menten; pH 5.5, 50 °C; Km(2-O-beta-D-Glucopyranosyl-beta-D-glucopyranose) 0.00144 M, Vmax 0.0009367 M s^-1

Reaction: H2O + 2-O-beta-D-Glucopyranosyl-beta-D-glucopyranose <-> 2 beta-D-Glucose (SABIO-RK)